# GDP-Man:alpha-L-Rha-(1->3)-alpha-D-Gal-PP-Und beta-1,4-mannosyltransferase
EC 2.4.1.383
Class: Transferases > Glycosyltransferases > Hexosyltransferases
Systematic name: GDP-alpha-D-mannose:alpha-L-rhamnopyranosyl-(1->3)-alpha-D-galactopyranosyl-diphospho-ditrans,octacis-undecaprenol 4II-beta-mannosyltransferase (configuration inverting)
Also called: wbaO (gene name); rfbO (gene name)

## Reaction
- GDP-alpha-D-mannose + alpha-L-Rha-(1->3)-alpha-D-Gal-PP-Und = GDP + beta-D-Man-(1->4)-alpha-L-Rha-(1->3)-alpha-D-Gal-PP-Und

## Reactions in KEGG
- GDP-D-mannose + G13156 <=> GDP + G13162 (R12745)

## Substrates
- GDP-alpha-D-mannose; alpha-L-Rha-(1->3)-alpha-D-Gal-PP-Und

## Products
- GDP; beta-D-Man-(1->4)-alpha-L-Rha-(1->3)-alpha-D-Gal-PP-Und

## Comment
- The enzyme participates in the biosynthesis of the O antigens produced by group E and D2 strains of the pathogenic bacterium Salmonella enterica.

## Orthologs
- O-antigen biosynthesis beta-1,4-mannosyltransferase (rfbO, wbaO, K25200)

## History
- EC 2.4.1.383 created 2021

## References
- Xiang SH et al. Molecular analysis of the rfb gene cluster of a group D2 Salmonella enterica strain: evidence for its origin from an insertion sequence-mediated recombination event between group E and D1 strains. J Bacteriol 176:4357-65 (1994) PMID:8021222
- Zhao Y et al. Acceptor specificity of Salmonella GDP-Man:alpha-L-Rha-(1->3)-alpha-D- Gal- PP-Und beta(1->4)-mannosyltransferase: A simplified assay based on unnatural acceptors. J Am Chem Soc 120:12986-12987 (1998)
- Zhao Y and Thorson JS. Chemoenzymatic synthesis of the Salmonella group E1 core trisaccharide using a recombinant beta-(1-->4)-mannosyltransferase. Carbohydr Res 319:184-91 (1999) PMID:10520265
